Candidate Homo sapiens genes, from OCR of the figure and alias matching: EGFR, CXCR2, CXCL1, HIF1A, CCND1, LDHA, CXCL3, IL1B, CD47, CDH1, ICAM1

Caption: Created in BioRender. Silva, D. (2026)https://BioRender.com/p5w1x5c. MAPK pathway activation downstream of EGFR promotes oncogenic signalling through the MAPK cascade, coordinating multiple tumor-promoting processes: (1) Metabolic reprogramming: ERK activation enhances glycolytic flux via increased GLUT1/2 expression and glucose uptake. Glycolysis proceeds through sequential phosphorylation steps (GPI, PFK1, aldolase, enolase) generating pyruvate, which is phosphorylated by PKM2 and converted to lactate by LDHA. Lactate promotes histone lactylation, activating transcription factors (HIF1α, c-Myc, Cyclin D1) that amplify GLUT expression and glycolytic enzyme production. Acetyl-CoA promotes lipid and cholesterol synthesis pathways via the TCA cycle, supporting rapid tumour cell proliferation. (2) Immune modulation: MAPK signalling regulates the tumour microenvironment through multiple mechanisms: ERK promotes secretion of immunosuppressive cytokines (IL-6, IL-8, CSF, IL-1β, TGF-β, IL-10) and chemokines (CXCL1, CXCL3) that recruit myeloid-derived suppressor cells, regulatory T cells, and tumour-associated macrophages. Neutrophil recruitment occurs via CXCR2 signaling. Lactate export through MCT1 creates an immunosuppressive acidic microenvironment, promoting M2 macrophage polarisation and CD8+ T-cell exhaustion. Immune checkpoint molecules (CD47, ICAM1) and M2 macrophage markers (CSF2, lactate sensing) facilitate immune evasion. (3) Epithelial-mesenchymal transition regulation: The pathway modulates epithelial-mesal markers (vimentin, Snai1, Slug, fibronectin) that control invasion and metastasis. This integrated network highlights therapeutic opportunities for MAPK inhibitors in disrupting the metabolic-immune-metastatic axis in prostate cancer. CD47, cluster of differentiation 47; CD8+ , cluster of differentiation 8-positive; CSF, colony-stimulating factor; CSF2, colony-stimulating factor 2; CXCL1/3, C-X-C motif chemokine ligand 1/3; CXCR2, C-X-C chemokine receptor type 2; EGFR, epidermal growth factor receptor; EMT, epithelial-mesenchymal transition; GLUT1/2, glucose transporter 1/2; GPI, glucose-6-phosphate isomerase; GRB2, growth factor receptor-bound protein 2; HIF1α, hypoxia-inducible factor 1-alpha; HK, hexokinase; ICAM1, intercellular adhesion molecule 1; IL-1β, interleukin-1 beta; IL-6, interleukin-6; IL-8, interleukin-8; IL-10, interleukin-10; LDHA, lactate dehydrogenase A; M1/M2, macrophage phenotype 1/2; MCT1, monocarboxylate transporter; MDSC, myeloid-derived suppressor cell; MET, mesenchymal-epithelial transition; PFK1, phosphofructokinase 1; PKM2, pyruvate kinase M2; TCA, tricarboxylic acid cycle; TGF-β, transforming growth factor beta; Treg, regulatory T cell; α-KG, alpha-ketoglutarate
Paper: Decoding the Raf-Mek-Erk-Rsk pathway in prostate cancer: from molecular mechanisms to clinical opportunities. Nick R. Waldron, et al. Br J Cancer. 2026 May 13;135(2). PMC13310857, F2
Pathway figure: Impact of MAPK signalling on metabolic reprogramming, immune modulation, and epithelial-mesenchymal plasticity in prostate cancer
